Organism: Homo sapiens

Causal relations, from stimulus to outcome:
1. SMAD3 (SMAD family member 3) is a component of SMAD3/SMAD4 (complex) [nuclear factor].
  Evidence (PMID 9843571; Homo sapiens): TGF-beta treatment initiates a kinase cascade that results in the phosphorylation of Smad3, followed by its heteromerization with Smad4 and subsequent translocation into the nucleus.
2. chloroquine (chemical) [extracellular] down-regulates the activity of ACE2 [receptor] by chemical inhibition.
  Evidence (PMID 32020029; Chlorocebus aethiops): Chloroquine is known to block virus infection by increasing endosomal pH required for virus/cell fusion, as well as interfering with the glycosylation of cellular receptors of SARS-CoV. Our time-of-addition assay demonstrated that chloroquine functioned at both entry, and at post-entry stages of the 2019-nCoV infection in Vero E6 cells
3. REN (Renin) [extracellular] up-regulates the quantity of Angiotensin-1 [extracellular] by cleavage.
  Evidence (PMID 32201502; Homo sapiens): Renin is an aspartic protease that enzymatically cleaves its substrate angiotensinogen, which is produced by the liver, to form an inactive peptide: angiotensin (Ang)I or Ang (1–10).
4. AGT (Angiotensinogen) [extracellular] up-regulates the activity of REN [extracellular] by binding.
  Evidence (PMID 32201502; Homo sapiens): Renin is an aspartic protease that enzymatically cleaves its substrate angiotensinogen, which is produced by the liver, to form an inactive peptide: angiotensin (Ang)I or Ang (1–10).
5. Angiotensin-1 (Angiotensinogen) [extracellular] up-regulates the activity of ACE [receptor] by binding.
  Evidence (PMID 32201502; Homo sapiens): Ang I is subsequently converted into the major RAS effector peptide Ang II or Ang (1–8), through activity of the zinc-dependent protease ACE, which hydrolyzes two amino acids from the carboxy terminus of Ang I
6. Angiotensin-1 [extracellular] up-regulates the activity of ACE2 [receptor] by binding.
  Evidence (PMID 32201502; Homo sapiens): At first, ACE2 has been demonstrated to induce conversion of Ang I into Ang (1–7) by means of intermediate production of Ang (1–9), a fragment with unknown function.
7. Angiotensin-2 (Angiotensinogen) [extracellular] up-regulates the activity of AGTR2 [receptor] by binding.
  Evidence (PMID 32201502; Homo sapiens): Ang II initiates most of the RAS-attributed physiologic effects through selective interactions with G-proteincoupled Ang II type 1 (AT1) or type 2 (AT2) receptors and subsequent activation of distinct intra cellular signaling pathways
8. Angiotensin-2 [extracellular] up-regulates the activity of AGTR1 [receptor] by binding.
  Evidence (PMID 32201502; Homo sapiens): Ang II initiates most of the RAS-attributed physiologic effects through selective interactions with G-proteincoupled Ang II type 1 (AT1) or type 2 (AT2) receptors and subsequent activation of distinct intra cellular signaling pathways
9. Angiotensin 1-7 (Angiotensinogen) [extracellular] up-regulates the activity of MAS1 [receptor] by binding.
  Evidence (PMID 23488800; Homo sapiens): Recent advances have improved our understanding of the renin-angiotensin system (RAS). These have included the recognition that angiotensin (Ang)-(1-7) is a biologically active product of the RAS cascade. The identification of the ACE homologue ACE2, which forms Ang-(1-7) from Ang II, and the GPCR Mas as an Ang-(1-7) receptor have provided the necessary biochemical and molecular background and tools to study the biological significance of Ang-(1-7).
10. Angiotensin 1-7 [extracellular] up-regulates the activity of Alamandine (chemical) by catalytic activity.
  Evidence (PMID 24389733; in vitro): Newly discovered peptide, alamandine, have been identified. Alamandine is generated by catalysis of Ang A via ACE2 or directly from Ang-(1–7).
11. Angiotensin 1-7 [extracellular] down-regulates the activity of NfKb-p65/p50 (complex) [nuclear factor] (indirect).
  Evidence (PMID 24168260; Homo sapiens): We hypothesized that the ACE2/Ang-(1-7)/Mas axis protects against pulmonary fibrosis by inhibiting the MAPK/NF-κB pathway.In summary, our study demonstrate that exogenous Ang-(1-7) and ACE2 overexpression protect against BLM- or AngII-induced pulmonary fibrosis by down-regulating the MAPK/NF-κB pathway. However, constant infusion of Ang-(1-7) paradoxically initiates an inflammatory response in the lungs. The antifibrotic effects of Ang-(1-7) noted here make the heptapeptide a strong candidate for a therapeutic target in humans with pulmonary fibrosis.
12. SERPINE1 (Plasminogen activator inhibitor 1) [extracellular] up-regulates Fibrosis (phenotype) (indirect).
  Evidence (PMID 29474926; Homo sapiens): Plasminogen activator inhibitor-1 (PAI-1) formed in the injured alveolar epithelium also contributes to pulmonary fibrosis in a manner that involves vitronectin binding.
13. S (Spike glycoprotein, Severe acute respiratory syndrome coronavirus 2) [extracellular] down-regulates the activity of ACE2 [receptor] by binding.
  Evidence (PMID 32125455; Homo sapiens): SARS-CoV and likely SARS-CoV-2 lead to downregulation of the ACE2 receptor, but not ACE, through binding of the spike protein with ACE2. This leads to viral entry and replication, as well as severe lung injury.
14. S (Spike glycoprotein, Severe acute respiratory syndrome-related coronavirus) [extracellular] down-regulates the activity of ACE2 [receptor] by binding.
  Evidence (PMID 18554741; Chlorocebus aethiops): Cell entry of severe acute respiratory syndrome coronavirus (SARS-CoV) is mediated by the viral spike (S) protein. Amino acids 319-510 on the S protein have been mapped as the receptor-binding domain (RBD), which mediates binding to the SARS-CoV receptor angiotensin converting enzyme 2 (ACE2) on SARS-CoV susceptible cells. Here, we demonstrate that the RBD spike protein alone can be internalized together with ACE2. We propose that after binding to ACE2, the RBD spike protein activates the ACE2 mediated cellular endocytosis signal pathway, by which SARS-CoV enters the susceptible cells.
  Evidence (PMID 16988814; Homo sapiens): In acute lung injury, such as acid aspiration, pneumonia, or sepsis, the generation of ANG II from ANG I is enhanced by ACE, and ANG II induces acute lung failure through stimulation of the AT1 receptor, while ACE2 and ANG II type 2 receptor negatively regulate this pathway and protect from acute lung failure. On the other hand, SARS-CoV infection is mediated through binding of the SARS-Spike protein to ACE2 or L-SIGN and down-regulates the protective molecule ACE2, and thus leads to severe lung injury and acute lung failure
  Evidence (PMID 14670965; Homo sapiens): The coronavirus spike (S) protein mediates infection of receptor-expressing host cells and is a critical target for antiviral neutralizing antibodies. Angiotensin-converting enzyme 2 (ACE2) is a functional receptor for the coronavirus (severe acute respiratory syndrome (SARS)-CoV) that causes SARS. Here we demonstrate that a 193-amino acid fragment of the S protein (residues 318-510) bound ACE2 more efficiently than did the full S1 domain (residues 12-672). Smaller S protein fragments, expressing residues 327-510 or 318-490, did not detectably bind ACE2.
15. TGFb (protein family: TGFB1, TGFB3, TGFB2) [extracellular] up-regulates the activity of TGFBR2 [receptor] by binding.
  Evidence (PMID 22326956; Homo sapiens): TGF-beta signaling mediates a wide range of biological activities in development and disease. TGF-beta ligands signal through heterodimeric type I and type II receptors (TGF-beta receptor type I [TbetaRI, also known as ALK5 and TGFBR1] and TbetaRII) that are members of the serine/threonine kinase family.
  Evidence (PMID 22703233; Homo sapiens, macrophage): TGFbeta signals are transmitted via a cell surface receptor complex consisting of the TGFbeta type I receptor (TbetaRI) and TGFbeta type II receptor (TbetaRII). To initiate signal transduction, TGFbeta binds to TbetaRII, which in turn recruits TbetaRI, leading to the formation of a tetrameric receptor complex.
16. CGP-42112A (chemical) down-regulates the activity of AGTR2 [receptor] by chemical inhibition.
  Evidence (PMID 32278693; in vitro): CGP42112A is an angiotensin AT2 (Angiotensin receptor 2) receptor agonist that may alleviate the virus-induced lung injury
17. SMAD7 (SMAD family member 7) down-regulates the quantity of SMAD3 by transcriptional regulation.
  Evidence (PMID 30017632; Homo sapiens): The downstream molecules including mad2, smad3, smad4 and smad7 are involved in TGF-β1-induced EMT,while Smad7 blocks the smad3 expression
18. SMAD7 down-regulates the activity of TGFBR1 [receptor] by binding.
  Evidence (PMID 30017632; Homo sapiens): Smad7 inhibits both transforming growth factor β (TGF-β)- and BMP-induced Smad signaling. Smad7 can use both surfaces in its interaction with the ALK-2, -3, and -4 receptors, but only the basic groove is used in the interaction between Smad7 and the TGF-β type I receptor (TβRI, also known as ALK-5).
19. N (Nucleoprotein, Severe acute respiratory syndrome-related coronavirus) increases the expression of SERPINE1 [extracellular] by transcriptional regulation (indirect).
  Evidence (PMID 18055455; Homo sapiens): In this study, we demonstrate that SARS-associated coronavirus (SARS-CoV) nucleocapsid (N) protein potentiates transforming growth factor-beta (TGF-beta)-induced expression of plasminogen activator inhibitor-1 but attenuates Smad3/Smad4-mediated apoptosis of human peripheral lung epithelial HPL1 cells.
20. N (Nucleoprotein, Severe acute respiratory syndrome-related coronavirus) down-regulates the quantity of SMAD3/SMAD4 (complex) [nuclear factor] by binding.
  Evidence (PMID 18055455; Homo sapiens, lung): In this study, we demonstrate that SARS-associated coronavirus (SARS-CoV) nucleocapsid (N) protein potentiates transforming growth factor-beta (TGF-beta)-induced expression of plasminogen activator inhibitor-1 but attenuates Smad3/Smad4-mediated apoptosis of human peripheral lung epithelial HPL1 cells. The promoting effect of N protein on the transcriptional responses of TGF-beta is Smad3-specific. N protein associates with Smad3 and promotes Smad3-p300 complex formation while it interferes with the complex formation between Smad3 and Smad4. These findings provide evidence of a novel mechanism whereby N protein modulates TGF-beta signaling to block apoptosis of SARS-CoV-infected host cells and meanwhile promote tissue fibrosis.
21. N (Nucleoprotein, Severe acute respiratory syndrome-related coronavirus) down-regulates the activity of NfKb-p65/p50 (complex) [nuclear factor] (indirect).
  Evidence (PMID 17108024; Homo sapiens): The data presented here indicate that N protein inhibits interferon production, while ORF 3b and ORF 6 proteins are able to inhibit both interferon production and interferon signaling. IRF-3 activation is inhibited in cells that express ORF 3b, ORF 6, or N protein, and NF-κB is inhibited in cells expressing N protein.
22. N (Nucleoprotein, Severe acute respiratory syndrome-related coronavirus) up-regulates the activity of SMAD3 by binding.
  Evidence (PMID 18055455; Homo sapiens): In this study, we demonstrate that SARS-associated coronavirus (SARS-CoV) nucleocapsid (N) protein potentiates transforming growth factor-beta (TGF-beta)-induced expression of plasminogen activator inhibitor-1 but attenuates Smad3/Smad4-mediated apoptosis of human peripheral lung epithelial HPL1 cells. The promoting effect of N protein on the transcriptional responses of TGF-beta is Smad3-specific. N protein associates with Smad3 and promotes Smad3-p300 complex formation while it interferes with the complex formation between Smad3 and Smad4. These findings provide evidence of a novel mechanism whereby N protein modulates TGF-beta signaling to block apoptosis of SARS-CoV-infected host cells and meanwhile promote tissue fibrosis.
23. EP300 (Histone acetyltransferase p300) [nuclear factor] stabilizes SMAD3 by acetylation at Lys378 (TIRMSFVkGWGAEYR).
  Evidence (PMID 16862174; Homo sapiens): Smad proteins are crucial for the intracellular signaling of transforming growth factor-beta (TGF-beta). Upon their receptor-induced activation, Smad proteins are phosphorylated and translocated to the nucleus to activate the transcription of a select set of target genes. Here, we show that the co-activator p300/CBP bound and acetylated Smad3 as well as Smad2 in vivo, and that the acetylation was stimulated by TGF-beta.A major acetylation site of Smad3 by p300/CBP is Lys-378 in the MH2 domain (Smad3C) known to be critical for the regulation of transcriptional activity.
24. MAS1 (Proto-oncogene Mas) [receptor] down-regulates Inflammation (phenotype) (indirect).
  Evidence (PMID 23488800; Homo sapiens): The discovery that Ang-(1-7) offsets the major biological effects of Ang II has contributed to the realization that the RAS is composed of two opposing axes. The first axis is constituted by the enzyme ACE, with Ang II as the end product, and the AT1 receptor as the main effector mediating the biological actions of Ang II. The second axis results from ACE2-mediated hydrolysis of Ang II, leading to production of Ang-(1-7), with Mas receptor as the main effector conveying the vasodilator, antiproliferative, anti-inflammatory and anti-fibrotic effects of Ang-(1-7). Activation of the ACE2/Ang-(1-7)/Mas axis decreases inflammatory cell function and fibrogenesis in diverse models of human diseases.
25. ACE (Angiotensin-converting enzyme) [receptor] up-regulates the quantity of Angiotensin-2 [extracellular] by cleavage.
  Evidence (PMID 32201502; Homo sapiens): Ang I is subsequently converted into the major RAS effector peptide Ang II or Ang (1–8), through activity of the zinc-dependent protease ACE, which hydrolyzes two amino acids from the carboxy terminus of Ang I
26. AGTR1 (Type-1 angiotensin II receptor) [receptor] up-regulates Fibrosis (phenotype) (indirect).
  Evidence (PMID 32201502; Homo sapiens): Ang II binding to AT1 receptors has been implicated in inflammatory responses. Activation of this Ang II–AT1 receptor-dependent pathway is widely accepted to lead to organ damage and fibrosis.
27. AGTR1 [receptor] up-regulates Inflammation (phenotype) (indirect).
  Evidence (PMID 32201502; Homo sapiens): Ang II binding to AT1 receptors has been implicated in inflammatory responses. Activation of this Ang II–AT1 receptor-dependent pathway is widely accepted to lead to organ damage and fibrosis.
28. TGFBR1 (TGF-beta receptor type-1) [receptor] increases the expression of SERPINE1 [extracellular] by transcriptional regulation (indirect).
  Evidence (PMID 28520219; Homo sapiens): The transforming growth factor-β pathway is the major driver of fibrotic response. Plasminogen activator inhibitor-1 (PAI-1) is a crucial downstream target of this pathway. Transforming growth factor-β positively regulates PAI-1 gene expression via two main pathways including Smad-mediated canonical and non-canonical pathways.
29. TGFBR1 [receptor] up-regulates the activity of SMAD3 by phosphorylation at Ser425 (SIRCSSVs), Ser423 (SPSIRCSsVS).
  Evidence (PMID 19458083; Mus musculus, Mv1Lu cell, C2C12 cell): A major event leading to Smad3 activation is the TGF-beta-induced, TbetaRI-mediated phosphorylation at two C-terminal serine residues, Ser-423 and Ser-425, which triggers dissociation of Smad3 from its receptors to form a complex with Smad4 and accumulate in the nucleus
  Evidence (PMID 19458083; Mus musculus, Mv1Lu cell, C2C12 cell): A major event leading to smad3 activation is the tgf-beta-induced, tbetari-mediated phosphorylation at two c-terminal serine residues, ser-423 and ser-425, which triggers dissociation of smad3 from its receptors to form a complex with smad4 and accumulate in the nucleus
30. TGFBR2 (TGF-beta receptor type-2) [receptor] up-regulates the activity of TGFBR1 [receptor] by phosphorylation at Ser172 (SLDRPFIsEGTTLKD), Thr176 (PFISEGTtLKDLIYD).
  Evidence (PMID 8576253; Homo sapiens): Recent studies have revealed that upon TGF-beta binding several serine and threonine residues in the GS domain of TGF-beta type I receptor (T beta R-I) are phosphorylated by TGF-beta type II receptor (T beta R-II) and that the phosphorylation of GS domain is essential for TGF-beta signalingThese observations indicate that serine 172 and threonine 176 of T beta R-I are dispensable for extracellular matrix protein production but essential to the growth inhibition by TGF-beta
31. AGTR2 (Type-2 angiotensin II receptor) [receptor] up-regulates Apoptosis (phenotype) (indirect).
  Evidence (PMID 32201502; Homo sapiens): AT2 receptor stimulation has been associated, for instance, with protection of the brain against ischemia [94]. In essence, AT2 receptors are linked to vasodilatation, release of nitric oxide, tissue development and remodeling, by stimulating apoptosis and inhibition of cell growth
32. ACE2 (Angiotensin-converting enzyme 2) [receptor] up-regulates the quantity of Angiotensin 1-7 [extracellular] by cleavage.
  Evidence (PMID 32201502; Homo sapiens): At first, ACE2 has been demonstrated to induce conversion of Ang I into Ang (1–7) by means of intermediate production of Ang (1–9), a fragment with unknown function.
33. Alamandine (chemical) up-regulates the activity of MRGPRD by binding.
  Evidence (PMID 23446738; Cricetulus griseus, CHO cell): Alamandine produces several physiological actions that resemble those produced by angiotensin-(1-7), including vasodilation, antifibrosis, antihypertensive, and central effects. Interestingly, our data reveal that its actions are independent of the known vasodilator receptors of the RAS, Mas, and angiotensin II type 2 receptor. Rather, we demonstrate that alamandine acts through the Mas-related G-protein-coupled receptor, member D.
34. SMAD3 up-regulates Fibrosis (phenotype) (indirect).
  Evidence (PMID 30017632; Homo sapiens): Transforming growth factor-β1 (TGF-β1) is considered as a crucial mediator in tissue fibrosis and causes tissue scarring largely by activating its downstream small mother against decapentaplegic (Smad) signaling. Different TGF-β signalings play different roles in fibrogenesis. TGF-β1 directly activates Smad signaling which triggers pro-fibrotic gene overexpression. Excessive studies have demonstrated that dysregulation of TGF-β1/Smad pathway was an important pathogenic mechanism in tissue fibrosis. Smad2 and Smad3 are the two major downstream regulator that promote TGF-β1-mediated tissue fibrosis, while Smad7 serves as a negative feedback regulator of TGF-β1/Smad pathway thereby protects against TGF-β1-mediated fibrosis.
35. NfKb-p65/p50 (complex: NFKB1, RELA) [nuclear factor] up-regulates Fibrosis (phenotype) (indirect).
  Evidence (PMID 24168260; Homo sapiens): NF-κB, which can be activated by mitogen-activated protein kinases (MAPKs) (12), is responsible for the transcription of inflammatory factors and profibrotic cytokines, which promote an inflammatory response and fibrosis
36. NfKb-p65/p50 (complex) [nuclear factor] up-regulates Inflammation (phenotype) (indirect).
  Evidence (PMID 24168260; Homo sapiens): NF-κB, which can be activated by mitogen-activated protein kinases (MAPKs) (12), is responsible for the transcription of inflammatory factors and profibrotic cytokines, which promote an inflammatory response and fibrosis
37. SMAD3/SMAD4 (complex: SMAD3, SMAD4) [nuclear factor] increases the expression of BCL2L11 by transcriptional regulation (indirect).
  Evidence (PMID 17960585; Homo sapiens): Transforming growth factor-beta (TGF-beta) signaling is known to depend on the formation of Smad2/3-Smad4 transcription regulatory complexes. Functional analysis revealed that Smad3 and Smad4 were the predominant mediators of TGF-beta-induced apoptosis in Hep3B cells. We provide evidence that up-regulation of Bcl-2-interacting mediator of cell death (Bim), under the transcriptional control of Smad3-Smad4 signaling, is crucial to TGF-beta-induced apoptosis in Hep3B cells.
38. BCL2L11 (Bcl-2-like protein 11) up-regulates Apoptosis (phenotype) (indirect).
  Evidence (PMID 17960585; Homo sapiens, HEP-3B cell): Transforming growth factor-beta (TGF-beta) signaling is known to depend on the formation of Smad2/3-Smad4 transcription regulatory complexes. Functional analysis revealed that Smad3 and Smad4 were the predominant mediators of TGF-beta-induced apoptosis in Hep3B cells. We provide evidence that up-regulation of Bcl-2-interacting mediator of cell death (Bim), under the transcriptional control of Smad3-Smad4 signaling, is crucial to TGF-beta-induced apoptosis in Hep3B cells.
39. MRGPRD (Mas-related G protein-coupled receptor member D) down-regulates Fibrosis (phenotype) (indirect).
  Evidence (PMID 23446738; Rattus norvegicus): Alamandine produces several physiological actions that resemble those produced by angiotensin-(1-7), including vasodilation, antifibrosis, antihypertensive, and central effects. Interestingly, our data reveal that its actions are independent of the known vasodilator receptors of the RAS, Mas, and angiotensin II type 2 receptor. Rather, we demonstrate that alamandine acts through the Mas-related G-protein-coupled receptor, member D.
40. MRGPRD down-regulates Inflammation (phenotype) (indirect).
  Evidence (PMID 30918468; Mus musculus, macrophage): Our data suggested that both Ang-(1-7) and alamandine, through their respective receptors Mas and MrgD, promote an anti-inflammatory reprogramming of M(LPS+IFN-γ)/M1 macrophages under inflammatory circumstances and potentiate the reprogramming induced by IL-4.

Genes: ACE, ACE2, AGT, AGTR1, AGTR2, BCL2L11, EP300, MAS1, MRGPRD, N, NFKB1, RELA, REN, S, SERPINE1, SMAD3, SMAD4, SMAD7, TGFB1, TGFB2, TGFB3, TGFBR1, TGFBR2

Pathway: SARS-CoV FIBROSIS
SIGNOR pathway: SIGNOR-SCFI

Pulmonary fibrosis is a common consequence of SARS coronavirus (SARS-CoV) infection. Transforming growth factor-β1 (TGF-β1) is a crucial mediator of this phenomenon and causes tissue fibrosis by activating downstream small mother against decapentaplegic (Smad) signaling which triggers pro-fibrotic genes overexpression. Smad3 is the major downstream regulator that promote TGF-β mediated tissue fibrosis, while Smad7 protects against fibrosis inhibiting the TGF-β1/Smad pathway. The renin-angiotensin system (RAS) also controls the fibrotic process. The Spike-dependent down-regulation of ACE2 receptor decreases the Ang (1-7) level, upregulating the angiotensin-converting enzyme (ACE)- Ang II-angiotensin type 1 receptor (AT1R) signalling cascade, which in turn triggers inflammation and fibrosis in pulmonary tissue.